Cyclic AMP (part 1 of 5)
Homo sapiens, Comparative Toxicogenomics Database, MeSH D000242

Cyclic AMP results in increased expression of mRNA:
- CYP11A1, CYP19A1 (PMID 29228121)
- AQP3 (PMID 12542607)
- CYP11B1 (PMID 22172629)
- HSD3B2 (PMID 18490834)
- TFF1 (PMID 20360387)

Cyclic AMP results in increased activity of protein:
- BRAF (PMID 21693435)
- CFTR (PMID 15229107)
- ESR1 (PMID 20360387)
- LIPE (PMID 7155675)
- RAP1A (PMID 24701590)

Cyclic AMP results in increased expression of protein:
- CYP11A1, CYP19A1 (PMID 29228121)
- CSF3 (PMID 7540958)

Cyclic AMP results in increased phosphorylation of protein:
- CARM1 (PMID 20360387)
- NDUFB11 (PMID 17904600)

Cyclic AMP results in increased secretion of protein:
- INHBA, PRL (PMID 20074812)

Cyclic AMP affects the expression of mRNA:
- SLC2A5 (PMID 8554516)

Cyclic AMP results in decreased expression of protein:
- TNF (PMID 8550079)

Interactions in context:
- ABCC4 protein results in increased transport of Cyclic AMP (PMID 11856762)
- [ADCYAP1 protein binds to VIPR2 protein] which results in increased abundance of Cyclic AMP (PMID 7733904)
- ADIPOQ protein results in increased abundance of Cyclic AMP (PMID 18931039)
- [3-(2-ethylphenoxy)-1-(1,2,3,4-tetrahydronaphth-1-ylamino)-2-propanol oxalate binds to and results in decreased activity of ADRB1 protein] which results in decreased abundance of Cyclic AMP (PMID 14730417)
- [Acebutolol co-treated with ADRB1] results in increased abundance of Cyclic AMP (PMID 12761341)
- ADRB1 protein affects the abundance of Cyclic AMP (PMID 14730417)
- [ADRB1 protein binds to ADRB2 protein] which results in increased abundance of Cyclic AMP (PMID 19419905)
- ADRB1 protein polymorphism affects the abundance of Cyclic AMP (PMID 14502278)
- ADRB1 protein polymorphism affects the reaction [[Carvedilol binds to and results in decreased activity of ADRB1 protein] which results in decreased abundance of Cyclic AMP] (PMID 17200720)
- ADRB1 protein results in increased abundance of Cyclic AMP (PMID 11562432, 18787115)
- [Alprenolol binds to and results in decreased activity of ADRB1 protein] which results in decreased abundance of Cyclic AMP (PMID 14730417)
- Alprenolol inhibits the reaction [[CGP 12177 binds to ADRB1 protein] which results in increased abundance of Cyclic AMP] (PMID 15060759)
- [Atenolol binds to and results in decreased activity of ADRB1 protein] which results in decreased abundance of Cyclic AMP (PMID 14730417)
- [Atenolol co-treated with ADRB1] results in increased abundance of Cyclic AMP (PMID 12761341)
- Atenolol inhibits the reaction [[CGP 12177 binds to ADRB1 protein] which results in increased abundance of Cyclic AMP] (PMID 15060759)
- [Bisoprolol binds to and results in decreased activity of ADRB1 protein] which results in decreased abundance of Cyclic AMP (PMID 14730417)
- Bisoprolol inhibits the reaction [[CGP 12177 binds to ADRB1 protein] which results in increased abundance of Cyclic AMP] (PMID 15060759)
- [Bupranolol co-treated with ADRB1] results in increased abundance of Cyclic AMP (PMID 12761341)
- Bupranolol inhibits the reaction [[CGP 12177 binds to ADRB1 protein] which results in increased abundance of Cyclic AMP] (PMID 15060759)
- [Carvedilol binds to and results in decreased activity of ADRB1 protein] which results in decreased abundance of Cyclic AMP (PMID 14730417, 17200720)
- [Carvedilol co-treated with ADRB1] results in increased abundance of Cyclic AMP (PMID 12761341)
- Carvedilol inhibits the reaction [[CGP 12177 binds to ADRB1 protein] which results in increased abundance of Cyclic AMP] (PMID 15060759)
- [CGP 12177 binds to ADRB1 protein] which results in increased abundance of Cyclic AMP (PMID 15060759)
- [CGP 12177 binds to and results in decreased activity of ADRB1 protein] which results in decreased abundance of Cyclic AMP (PMID 14730417)
- [CGP 12177 co-treated with ADRB1] results in increased abundance of Cyclic AMP (PMID 12761341)
- [CGP 20712A binds to and results in decreased activity of ADRB1 protein] which results in decreased abundance of Cyclic AMP (PMID 14730417)
- CGP 20712A inhibits the reaction [[Acebutolol co-treated with ADRB1] results in increased abundance of Cyclic AMP] (PMID 12761341)
- CGP 20712A inhibits the reaction [[Carvedilol co-treated with ADRB1] results in increased abundance of Cyclic AMP] (PMID 12761341)
- CGP 20712A inhibits the reaction [[CGP 12177 co-treated with ADRB1] results in increased abundance of Cyclic AMP] (PMID 12761341)
- CGP 20712A inhibits the reaction [[Labetalol co-treated with ADRB1] results in increased abundance of Cyclic AMP] (PMID 12761341)
- [Colforsin co-treated with 1-Methyl-3-isobutylxanthine] promotes the reaction [[ADRB1 protein binds to ADRB2 protein] which results in increased abundance of Cyclic AMP] (PMID 19419905)
- [Epinephrine binds to and results in increased activity of ADRB1 protein] which results in increased abundance of Cyclic AMP (PMID 14730417)
- [Fenoterol binds to and results in increased activity of ADRB1 protein] which results in increased abundance of Cyclic AMP (PMID 14730417)
- [Formoterol Fumarate binds to and results in increased activity of ADRB1 protein] which results in increased abundance of Cyclic AMP (PMID 14730417)
- [ICI 118551 binds to and results in decreased activity of ADRB1 protein] which results in decreased abundance of Cyclic AMP (PMID 14730417)
- [Isoproterenol binds to and results in increased activity of ADRB1 protein] which results in increased abundance of Cyclic AMP (PMID 14730417, 17200720)
- Isoproterenol promotes the reaction [ADRB1 protein results in increased abundance of Cyclic AMP] (PMID 18787115)
- [Labetalol co-treated with ADRB1] results in increased abundance of Cyclic AMP (PMID 12761341)
- [Metoprolol binds to and results in decreased activity of ADRB1 protein] which results in decreased abundance of Cyclic AMP (PMID 14730417)
- Metoprolol inhibits the reaction [[CGP 12177 binds to ADRB1 protein] which results in increased abundance of Cyclic AMP] (PMID 15060759)
- Nadolol inhibits the reaction [[CGP 12177 binds to ADRB1 protein] which results in increased abundance of Cyclic AMP] (PMID 15060759)
- [Norepinephrine binds to and results in increased activity of ADRB1 protein] which results in increased abundance of Cyclic AMP (PMID 14730417, 17200720)
- Oxprenolol inhibits the reaction [[CGP 12177 binds to ADRB1 protein] which results in increased abundance of Cyclic AMP] (PMID 15060759)
- [Pindolol binds to and results in decreased activity of ADRB1 protein] which results in decreased abundance of Cyclic AMP (PMID 14730417)
- Pindolol inhibits the reaction [[CGP 12177 binds to ADRB1 protein] which results in increased abundance of Cyclic AMP] (PMID 15060759)
- [Propranolol binds to and results in decreased activity of ADRB1 protein] which results in decreased abundance of Cyclic AMP (PMID 14730417)
- [Propranolol co-treated with ADRB1] results in increased abundance of Cyclic AMP (PMID 12761341)
- Propranolol inhibits the reaction [[CGP 12177 binds to ADRB1 protein] which results in increased abundance of Cyclic AMP] (PMID 15060759)
- [Salmeterol Xinafoate binds to and results in decreased activity of ADRB1 protein] which results in decreased abundance of Cyclic AMP (PMID 14730417)
- Sotalol inhibits the reaction [[CGP 12177 binds to ADRB1 protein] which results in increased abundance of Cyclic AMP] (PMID 15060759)
- Timolol inhibits the reaction [[CGP 12177 binds to ADRB1 protein] which results in increased abundance of Cyclic AMP] (PMID 15060759)
- [Acebutolol binds to ADRB2 protein] which results in increased abundance of Cyclic AMP (PMID 17925438)
- ADRB2 protein affects the abundance of Cyclic AMP (PMID 14730417)
- ADRB2 protein polymorphism results in increased chemical synthesis of Cyclic AMP (PMID 21868359)
- ADRB2 protein results in increased abundance of Cyclic AMP (PMID 11562432)
- ADRB2 protein results in increased chemical synthesis of Cyclic AMP (PMID 21868359)
- [Albuterol binds to and results in increased activity of ADRB2 protein] which results in increased abundance of Cyclic AMP (PMID 10516654, 10952688, 12920204)
- [Alprenolol binds to ADRB2 protein] which results in increased abundance of Cyclic AMP (PMID 17925438)
- [Atenolol binds to ADRB2 protein] which results in increased abundance of Cyclic AMP (PMID 17925438)
- [Atenolol binds to and results in decreased activity of ADRB2 protein] which results in decreased abundance of Cyclic AMP (PMID 14730417)
- Atenolol inhibits the reaction [[Albuterol binds to and results in increased activity of ADRB2 protein] which results in increased abundance of Cyclic AMP] (PMID 12920204)
- Atenolol inhibits the reaction [[Epinephrine binds to and results in increased activity of ADRB2 protein] which results in increased abundance of Cyclic AMP] (PMID 12920204)
- Atenolol inhibits the reaction [[Isoproterenol binds to and results in increased activity of ADRB2 protein] which results in increased abundance of Cyclic AMP] (PMID 12920204)
- Atenolol inhibits the reaction [[Terbutaline binds to and results in increased activity of ADRB2 protein] which results in increased abundance of Cyclic AMP] (PMID 12920204)
- [Betaxolol binds to ADRB2 protein] which results in decreased abundance of Cyclic AMP (PMID 17925438)
- [Bisoprolol binds to ADRB2 protein] which results in decreased abundance of Cyclic AMP (PMID 17925438)
- [Bisoprolol binds to and results in decreased activity of ADRB2 protein] which results in decreased abundance of Cyclic AMP (PMID 14730417)
- [BRL 37344 binds to and results in decreased activity of ADRB2 protein] which results in decreased abundance of Cyclic AMP (PMID 14730417)
- [broxaterol binds to and results in increased activity of ADRB2 protein] which results in increased abundance of Cyclic AMP (PMID 14730417)
- [Carvedilol binds to ADRB2 protein] which results in decreased abundance of Cyclic AMP (PMID 17925438)
- [Carvedilol binds to and results in decreased activity of ADRB2 protein] which results in decreased abundance of Cyclic AMP (PMID 14730417)
- [CGP 12177 binds to and results in decreased activity of ADRB2 protein] which results in decreased abundance of Cyclic AMP (PMID 14730417)
- [CGP 20712A binds to and results in decreased activity of ADRB2 protein] which results in decreased abundance of Cyclic AMP (PMID 14730417)
- [Epinephrine binds to and results in increased activity of ADRB2 protein] which results in increased abundance of Cyclic AMP (PMID 12920204, 14730417)
- [Fenoterol binds to and results in increased activity of ADRB2 protein] which results in increased abundance of Cyclic AMP (PMID 14730417, 16980553)
- [Formoterol Fumarate binds to and results in increased activity of ADRB2 protein] which results in increased abundance of Cyclic AMP (PMID 16980553)
- [ICI 118551 binds to ADRB2 protein] which results in decreased abundance of Cyclic AMP (PMID 17925438)
- [ICI 118551 binds to and results in decreased activity of ADRB2 protein] which results in decreased abundance of Cyclic AMP (PMID 14730417)
- ICI 118551 inhibits the reaction [[Albuterol binds to and results in increased activity of ADRB2 protein] which results in increased abundance of Cyclic AMP] (PMID 12920204)
- ICI 118551 inhibits the reaction [[Epinephrine binds to and results in increased activity of ADRB2 protein] which results in increased abundance of Cyclic AMP] (PMID 12920204)
- ICI 118551 inhibits the reaction [[Isoproterenol binds to and results in increased activity of ADRB2 protein] which results in increased abundance of Cyclic AMP] (PMID 12920204)
- ICI 118551 inhibits the reaction [[Terbutaline binds to and results in increased activity of ADRB2 protein] which results in increased abundance of Cyclic AMP] (PMID 12920204)
- [Isoproterenol binds to and results in increased activity of ADRB2 protein] which results in increased abundance of Cyclic AMP (PMID 10516654, 12920204, 14730417)
- [Isoproterenol results in increased activity of ADRB2 protein] which results in increased chemical synthesis of Cyclic AMP (PMID 27825928)
- [Labetalol binds to ADRB2 protein] which results in increased abundance of Cyclic AMP (PMID 17925438)
- [Metaproterenol binds to and results in increased activity of ADRB2 protein] which results in increased abundance of Cyclic AMP (PMID 16980553)
- [Metoprolol binds to ADRB2 protein] which results in decreased abundance of Cyclic AMP (PMID 17925438)
- [Metoprolol binds to and results in decreased activity of ADRB2 protein] which results in decreased abundance of Cyclic AMP (PMID 14730417)
- [Nadolol binds to ADRB2 protein] which results in decreased abundance of Cyclic AMP (PMID 17925438)
- [Norepinephrine binds to and results in increased activity of ADRB2 protein] which results in increased abundance of Cyclic AMP (PMID 14730417)
- [Oxprenolol binds to ADRB2 protein] which results in increased abundance of Cyclic AMP (PMID 17925438)
- [Pindolol binds to ADRB2 protein] which results in increased abundance of Cyclic AMP (PMID 17925438)
- [Pindolol binds to and results in decreased activity of ADRB2 protein] which results in decreased abundance of Cyclic AMP (PMID 14730417)
- [Practolol binds to ADRB2 protein] which results in increased abundance of Cyclic AMP (PMID 17925438)
- [Propranolol binds to ADRB2 protein] which results in decreased abundance of Cyclic AMP (PMID 17925438)
- [Propranolol binds to and results in decreased activity of ADRB2 protein] which results in decreased abundance of Cyclic AMP (PMID 14730417)
- Propranolol inhibits the reaction [[Albuterol binds to and results in increased activity of ADRB2 protein] which results in increased abundance of Cyclic AMP] (PMID 10952688, 12920204)
- Propranolol inhibits the reaction [[Epinephrine binds to and results in increased activity of ADRB2 protein] which results in increased abundance of Cyclic AMP] (PMID 12920204)
- Propranolol inhibits the reaction [[Isoproterenol binds to and results in increased activity of ADRB2 protein] which results in increased abundance of Cyclic AMP] (PMID 12920204)
- Propranolol inhibits the reaction [[Terbutaline binds to and results in increased activity of ADRB2 protein] which results in increased abundance of Cyclic AMP] (PMID 12920204)
- [Salmeterol Xinafoate binds to and results in increased activity of ADRB2 protein] which results in increased abundance of Cyclic AMP (PMID 10516654, 14730417)
- [Sotalol binds to ADRB2 protein] which results in decreased abundance of Cyclic AMP (PMID 17925438)
- [Terbutaline binds to and results in increased activity of ADRB2 protein] which results in increased abundance of Cyclic AMP (PMID 10516654, 12920204, 14730417)
- [Timolol binds to ADRB2 protein] which results in decreased abundance of Cyclic AMP (PMID 17925438)
- 3-(2-ethylphenoxy)-1-(1,2,3,4-tetrahydronaphth-1-ylamino)-2-propanol oxalate inhibits the reaction [[SR 59119A binds to and results in increased activity of ADRB3 protein] which results in increased abundance of Cyclic AMP] (PMID 10952688)
- ADRB3 protein affects the abundance of Cyclic AMP (PMID 14730417)
- [Albuterol binds to and results in increased activity of ADRB3 protein] which results in increased abundance of Cyclic AMP (PMID 14730417)
- [Alprenolol binds to and results in increased activity of ADRB3 protein] which results in increased abundance of Cyclic AMP (PMID 14730417)
- [BRL 37344 binds to and results in increased activity of ADRB3 protein] which results in increased abundance of Cyclic AMP (PMID 14730417)
- [broxaterol binds to and results in increased activity of ADRB3 protein] which results in increased abundance of Cyclic AMP (PMID 14730417)
- [CGP 12177 binds to and results in increased activity of ADRB3 protein] which results in increased abundance of Cyclic AMP (PMID 14730417)
- [CGP 20712A binds to and results in decreased activity of ADRB3 protein] which results in decreased abundance of Cyclic AMP (PMID 14730417)
- [Epinephrine binds to and results in increased activity of ADRB3 protein] which results in increased abundance of Cyclic AMP (PMID 14730417)
- [Fenoterol binds to and results in increased activity of ADRB3 protein] which results in increased abundance of Cyclic AMP (PMID 14730417)
- [Formoterol Fumarate binds to and results in increased activity of ADRB3 protein] which results in increased abundance of Cyclic AMP (PMID 14730417)
- [ICI 118551 binds to and results in decreased activity of ADRB3 protein] which results in decreased abundance of Cyclic AMP (PMID 14730417)
- [Isoproterenol binds to and results in increased activity of ADRB3 protein] which results in increased abundance of Cyclic AMP (PMID 14730417)
- [Norepinephrine binds to and results in increased activity of ADRB3 protein] which results in increased abundance of Cyclic AMP (PMID 14730417)
- [Pindolol binds to and results in increased activity of ADRB3 protein] which results in increased abundance of Cyclic AMP (PMID 14730417)
- [Salmeterol Xinafoate binds to and results in decreased activity of ADRB3 protein] which results in decreased abundance of Cyclic AMP (PMID 14730417)
- [SR 59119A binds to and results in increased activity of ADRB3 protein] which results in increased abundance of Cyclic AMP (PMID 10952688)
- [Terbutaline binds to and results in increased activity of ADRB3 protein] which results in increased abundance of Cyclic AMP (PMID 14730417)
- 2-methyl-2H-pyrazole-3-carboxylic acid (2-methyl-4-o-tolylazophenyl)amide inhibits the reaction [[IFNG protein co-treated with [Medroxyprogesterone Acetate co-treated with Cyclic AMP]] results in increased expression of AHR mRNA] (PMID 32781018)
- 2-methyl-2H-pyrazole-3-carboxylic acid (2-methyl-4-o-tolylazophenyl)amide inhibits the reaction [[Kynurenine co-treated with [Medroxyprogesterone Acetate co-treated with Cyclic AMP]] results in increased expression of AHR mRNA] (PMID 32781018)
- [IFNG protein co-treated with [Medroxyprogesterone Acetate co-treated with Cyclic AMP]] results in increased expression of AHR mRNA (PMID 32781018)
- [Kynurenine co-treated with [Medroxyprogesterone Acetate co-treated with Cyclic AMP]] results in increased expression of AHR mRNA (PMID 32781018)
- [Colforsin results in increased abundance of Cyclic AMP] which results in increased expression of ALPP mRNA (PMID 16036225)
- N-(2-(4-bromocinnamylamino)ethyl)-5-isoquinolinesulfonamide inhibits the reaction [Cyclic AMP results in increased expression of AQP3 mRNA] (PMID 12542607)
- N-(2-aminoethyl)-5-isoquinolinesulfonamide inhibits the reaction [Cyclic AMP results in increased expression of AQP3 mRNA] (PMID 12542607)
- [[GCG protein binds to and results in increased activity of GLP1R protein] which results in increased chemical synthesis of Cyclic AMP] promotes the reaction [ARRB2 protein binds to GLP1R protein] (PMID 25191754)
- [[GCG protein binds to and results in increased activity of GLP1R protein] which results in increased chemical synthesis of Cyclic AMP] which affects the localization of ARRB2 protein (PMID 25191754)
- [AVP protein binds to and results in increased activity of AVPR2 protein mutant form] which results in increased abundance of Cyclic AMP (PMID 20683494)
- [AVP protein binds to and results in increased activity of AVPR2 protein] which results in increased abundance of Cyclic AMP (PMID 20683494)
- AVPR2 protein results in increased abundance of Cyclic AMP (PMID 33638691)
- [BDNF protein co-treated with GDNF protein co-treated with Cyclic AMP co-treated with TGFB3 protein co-treated with Ascorbic Acid] results in decreased expression of E2F2 mRNA (PMID 33713149)
- [BDNF protein co-treated with GDNF protein co-treated with Cyclic AMP co-treated with TGFB3 protein co-treated with Ascorbic Acid] results in decreased expression of FOXM1 mRNA (PMID 33713149)
- [BDNF protein co-treated with GDNF protein co-treated with Cyclic AMP co-treated with TGFB3 protein co-treated with Ascorbic Acid] results in decreased expression of FZD10 mRNA (PMID 33713149)
- [BDNF protein co-treated with GDNF protein co-treated with Cyclic AMP co-treated with TGFB3 protein co-treated with Ascorbic Acid] results in decreased expression of GLI1 mRNA (PMID 33713149)
- [BDNF protein co-treated with GDNF protein co-treated with Cyclic AMP co-treated with TGFB3 protein co-treated with Ascorbic Acid] results in decreased expression of HES3 mRNA (PMID 33713149)
- [BDNF protein co-treated with GDNF protein co-treated with Cyclic AMP co-treated with TGFB3 protein co-treated with Ascorbic Acid] results in decreased expression of HOXB1 mRNA (PMID 33713149)
- [BDNF protein co-treated with GDNF protein co-treated with Cyclic AMP co-treated with TGFB3 protein co-treated with Ascorbic Acid] results in decreased expression of INHBE mRNA (PMID 33713149)
- [BDNF protein co-treated with GDNF protein co-treated with Cyclic AMP co-treated with TGFB3 protein co-treated with Ascorbic Acid] results in decreased expression of LEF1 mRNA (PMID 33713149)
- [BDNF protein co-treated with GDNF protein co-treated with Cyclic AMP co-treated with TGFB3 protein co-treated with Ascorbic Acid] results in decreased expression of TERT mRNA (PMID 33713149)
- [BDNF protein co-treated with GDNF protein co-treated with Cyclic AMP co-treated with TGFB3 protein co-treated with Ascorbic Acid] results in increased expression of CNTN1 mRNA (PMID 33713149)
- [BDNF protein co-treated with GDNF protein co-treated with Cyclic AMP co-treated with TGFB3 protein co-treated with Ascorbic Acid] results in increased expression of DLG4 mRNA (PMID 33713149)
- [BDNF protein co-treated with GDNF protein co-treated with Cyclic AMP co-treated with TGFB3 protein co-treated with Ascorbic Acid] results in increased expression of GABRA2 mRNA (PMID 33713149)
- [BDNF protein co-treated with GDNF protein co-treated with Cyclic AMP co-treated with TGFB3 protein co-treated with Ascorbic Acid] results in increased expression of GFAP mRNA (PMID 33713149)
- [BDNF protein co-treated with GDNF protein co-treated with Cyclic AMP co-treated with TGFB3 protein co-treated with Ascorbic Acid] results in increased expression of GRIA2 mRNA (PMID 33713149)
- [BDNF protein co-treated with GDNF protein co-treated with Cyclic AMP co-treated with TGFB3 protein co-treated with Ascorbic Acid] results in increased expression of GRIN1 mRNA (PMID 33713149)
- [BDNF protein co-treated with GDNF protein co-treated with Cyclic AMP co-treated with TGFB3 protein co-treated with Ascorbic Acid] results in increased expression of GRIN2A mRNA (PMID 33713149)
- [BDNF protein co-treated with GDNF protein co-treated with Cyclic AMP co-treated with TGFB3 protein co-treated with Ascorbic Acid] results in increased expression of GRIN2B mRNA (PMID 33713149)
- [BDNF protein co-treated with GDNF protein co-treated with Cyclic AMP co-treated with TGFB3 protein co-treated with Ascorbic Acid] results in increased expression of MAP2 protein (PMID 33713149)
- [BDNF protein co-treated with GDNF protein co-treated with Cyclic AMP co-treated with TGFB3 protein co-treated with Ascorbic Acid] results in increased expression of RBFOX3 mRNA (PMID 33713149)
- [BDNF protein co-treated with GDNF protein co-treated with Cyclic AMP co-treated with TGFB3 protein co-treated with Ascorbic Acid] results in increased expression of RBFOX3 protein (PMID 33713149)
- [BDNF protein co-treated with GDNF protein co-treated with Cyclic AMP co-treated with TGFB3 protein co-treated with Ascorbic Acid] results in increased expression of S100B mRNA (PMID 33713149)
- [BDNF protein co-treated with GDNF protein co-treated with Cyclic AMP co-treated with TGFB3 protein co-treated with Ascorbic Acid] results in increased expression of S100B protein (PMID 33713149)
- [BDNF protein co-treated with GDNF protein co-treated with Cyclic AMP co-treated with TGFB3 protein co-treated with Ascorbic Acid] results in increased expression of SCN2A mRNA (PMID 33713149)
- [BDNF protein co-treated with GDNF protein co-treated with Cyclic AMP co-treated with TGFB3 protein co-treated with Ascorbic Acid] results in increased expression of SLC17A6 mRNA (PMID 33713149)
- [BDNF protein co-treated with GDNF protein co-treated with Cyclic AMP co-treated with TGFB3 protein co-treated with Ascorbic Acid] results in increased expression of SLC17A7 protein (PMID 33713149)
- [BDNF protein co-treated with GDNF protein co-treated with Cyclic AMP co-treated with TGFB3 protein co-treated with Ascorbic Acid] results in increased expression of SYN mRNA (PMID 33713149)
